Farnesol induces ER stress and activation of the unfolded protein response
Molecular Mechanisms involved in Farnesol-Induced Apoptosis. Joung Hyuck Joo, et al. Cancer Lett. ;287(2):123. PMC2815016, F3

Farnesol induces ER stress and activation of the unfolded protein response. Activation of the MEK-ERK signaling pathway by farnesol is an early event that is critical in triggering the UPR. The UPR is initiated by the activation of several ER stress-sensor proteins, including PERK, IRE1, and ATF6. Dissociation of the ER chaperone BiP/GRP78 from UPR sensor protein complexes plays a critical role in their activation. Release of BiP leads to activation and nuclear translocation of ATF6. Activation of PERK results in the phosphorylation of eIF2α and subsequently to an attenuation of the rate of general mRNA translation and protein synthesis. However, it selectively enhances the translation of some mRNAs, including the transcription factor ATF4. Active IRE1 induces alternative splicing of XBP1 mRNA resulting in the synthesis of a potent transcriptional activator. ATF4, ATF6, and XBP1 enhance the transcription of several chaperones. Activation of these pathways lead to inhibition of newly synthesized protein, increased degradation of misfolded proteins, and amplification of the protein folding capacity with the intend to restore normal ER function and promote cell survival. If ER homeostasis cannot be restored, cells start to undergo apoptosis. The IRE1-TRAF2-ASK1-JNK cascade is an important pro-apoptotic signaling pathway in ER stress. GRPs, glucose response proteins; SRPs, stress response proteins; PARP, poly(ADP-ribose) polymerase

Possible Homo sapiens genes, matched automatically to the figure's text: ATF6, XBP1, EIF2A, TRAF2, ATF4, PDIA4
Possible Mus musculus genes, matched automatically to the figure's text: Atf6, Xbp1, Eif2a, Traf2, Atf4, Pdia4
